A biochemical reaction

## Equation
UDP-N-acetyl-alpha-D-glucosamine <=> UDP-2-acetamido-4-dehydro-2,6-dideoxyglucose + H2O

## Compounds
  H2O (C00001, H2O)
  UDP-N-acetyl-alpha-D-glucosamine (C00043, C17H27N3O17P2)
  UDP-2-acetamido-4-dehydro-2,6-dideoxyglucose (C04613, C17H25N3O16P2)

## Substrate-product pairs
  UDP-N-acetyl-alpha-D-glucosamine / UDP-2-acetamido-4-dehydro-2,6-dideoxyglucose (RC00402)

## Pathways
  Biosynthesis of various nucleotide sugars (map00541)
  Teichoic acid biosynthesis (map00552)
  Metabolic pathways (map01100)
  Biosynthesis of nucleotide sugars (map01250)

## Modules
  UDP-QuiNAc biosynthesis, UDP-GlcNAc => UDP-QuiNAc (M01009)
  UDP-BacNAc4NAc biosynthesis, UDP-GlcNAc => UDP-BacNAc4NAc (M01010)
  CMP-Leg5Ac7Ala biosynthesis, UDP-GlcNAc => CMP-Leg5Ac7Ala (M01012)
  UDP-D-FucNAc biosynthesis, UDP-GlcNAc => UDP-D-FucNAc (M01032)
  UDP-yelosamine biosynthesis, UDP-GlcNAc => UDP-yelosamine (M01033)
  UDP-D-FucNAc4N biosynthesis, UDP-GlcNAc => UDP-D-FucNAc4N (M01037)

This reaction is UDP-N-acetyl-alpha-D-glucosamine hydro-lyase.
KEGG reaction R10266

## Enzymes
  UDP-N-acetylglucosamine 4,6-dehydratase (configuration-retaining) (EC 4.2.1.135)

## Orthologs
  UDP-N-acetylglucosamine 4,6-dehydratase (pglF, K15912)
  UDP-N-acetylglucosamine 4,6-dehydratase (wbpM, wbgZ, K24300)
  UDP-N-acetylglucosamine 4,6-dehydratase (elg1, pglF, K24336)
  UDP-N-acetylglucosamine 4,6-dehydratase (pdeG, K28372)
  UDP-N-acetylglucosamine 4,6-dehydratase (lea1, K24301)

## Cross-references
  RHEA: 30826
